Human-BCNL3,BCNL8-T-cell selection
Organism: Homo sapiens
Type: Gene Ontology causal activity model

Activities:
1. activity of BTNL3 [direct assay: PMID 27641500]
   part of: extrathymic T cell selection (occurs in digestive tract epithelium) [PMID 27641500]
2. activity of BTNL8 [direct assay: PMID 27641500]
   part of: extrathymic T cell selection (occurs in digestive tract epithelium) [PMID 27641500]

Gene products: BTNL3, BTNL8